PPP2CA: pathway-derived functional interactions
Reactome functional interaction network. Organism: Homo sapiens.

- PPP2CA acts on [activation, catalysis] RAF1.
- PPP2CA acts on [activation, same complex, shared input] EIF4G1, NCBP1, NCBP2, PABPC1, SMG5, SMG6, SMG7.
- PPP2CA acts on [activation, same reaction] KSR1.
- PPP2CA acts on [activation] ARRB1, ARRB2, BRAF, CHEK1, CXCL8, CXCR2, MAP2K1, MAP2K2, MAX, MDM2, MYC, RB1, RPS6KB1, SFN, YWHAE, YWHAG, YWHAH, YWHAZ.
- PPP2CA acts on [catalysis] BANF1, YAP1.
- PPP2CA acts on and is inhibited (-) by [activation, inhibition] YWHAB, YWHAQ.
- PPP2CA inhibits (-) [inhibition] SGO1.
- PPP2CA inhibits (-) and is acted on by [activation, inhibition] PLK1.
- PPP2CA inhibits (-) and is acted on by [catalysis, inhibition] SRC.
- PPP2CA is acted on by [activation] BUB1, EGF, EGFR.
- PPP2CA is acted on by [catalysis] MKNK1, PTPN11.
- PPP2CA is acted on by [expression control] BRCA1, CEBPB, EP300, NRF1, PAX5.
- PPP2CA is functionally linked, without direction, to [same complex, same reaction, shared input] PPP2R2A.
- PPP2CA is functionally linked, without direction, to [same complex, same reaction] PIN1.
- PPP2CA is functionally linked, without direction, to [same complex, shared input] ANKLE2, ANXA2, CASC3, CCNG1, EIF4A3, ETF1, FAU, GRB2, GSPT1, GSPT2, ITGA5, ITGB1, MAGOH, MAGOHB, PDE4D, PPP2R1A, RBM8A, RNPS1, RPL10, RPL10A, RPL11, RPL12, RPL13, RPL13A, RPL14, RPL15, RPL17, RPL18, RPL18A, RPL19, RPL21, RPL22, RPL23, RPL23A, RPL24, RPL26, RPL27, RPL27A, RPL28, RPL29, RPL3, RPL30, RPL31, RPL32, RPL34, RPL35, RPL35A, RPL36, RPL36A, RPL37, RPL37A, RPL38, RPL39, RPL4, RPL41, RPL5, RPL6, RPL7, RPL7A, RPL8, RPL9, RPLP0, RPLP1, RPLP2, RPS10, RPS11, RPS12, RPS13, RPS14, RPS15, RPS15A, RPS16, RPS17, RPS18, RPS19, RPS2, RPS20, RPS21, RPS23, RPS24, RPS25, RPS26, RPS27, RPS27A, RPS28, RPS29, RPS3, RPS3A, RPS4X, RPS4Y1, RPS5, RPS6, RPS7, RPS8, RPS9, RPSA, SPRY2, UBA52, UPF1, UPF2, UPF3A, UPF3B.
- PPP2CA is functionally linked, without direction, to [same complex] AXIN1, GSK3B, PPP2R2B, PPP2R3B, PPP2R5A, PTPA.
- PPP2CA is functionally linked, without direction, to [same reaction, shared input] PPP2CB.
- PPP2CA is functionally linked, without direction, to [same reaction] HRAS, KRAS, NRAS, TGFBR1, TGFBR2.
- PPP2CA is functionally linked, without direction, to [shared input] CBL, DCP1A, PNRC2, SMG1, SMG8, SMG9.
- PPP2CA is inhibited by (-) [inhibition] AKT1, AKT2, AKT3.